MNXR120747: reaction in the MetaNetX namespace

Reaction: C32 mycoketide + CoA = C32-mycoketide-CoA + H2O
Mass and charge balanced.
Compounds:
- C32 mycoketide (MNXM153008; chebi:77479), C32H66O, charge 0, SMILES CCCCCCC[C@H](C)CCC[C@H](C)CCC[C@H](C)CCC[C@H](C)CCC[C@H](C)CCCO
- CoA (MNXM727276; chebi:57287), C21H32N7O16P3S, charge -4, SMILES CC(C)(COP(=O)([O-])OP(=O)([O-])OC[C@H]1O[C@@H](N2C=NC3=C2N=CN=C3N)[C@H](O)[C@@H]1OP(=O)([O-])[O-])[C@@H](O)C(=O)NCCC(=O)NCCS
- C32-mycoketide-CoA (MNXM164632; metacycM:CPD-18606), C53H96N7O16P3S, charge -4, SMILES CCCCCCC[C@H](C)CCC[C@H](C)CCC[C@H](C)CCC[C@H](C)CCC[C@H](C)CCCSCCNC(=O)CCNC(=O)[C@H](O)C(C)(C)COP(=O)([O-])OP(=O)([O-])OC[C@H]1O[C@@H](N2C=NC3=C2N=CN=C3N)[C@H](O)[C@@H]1OP(=O)([O-])[O-]
- H2O (WATER; mnx:WATER), H2O, charge 0, SMILES [H]O[H]
EC numbers: 3.1.2.M2

The same reaction in each source database:
- MetaCyc RXN-17207: C32-mycoketide-CoA + H2O = C32-mycoketide + coenzyme A
- ModelSEED rxn42715: H2O + 4,8,12,16,20-pentamethylheptacosanoyl-CoA = CoA + 4,8,12,16,20-pentamethylheptacosan-1-ol
